SynGO synapse annotation of Rpl38
GO-CAM causal activity model. Organism: Mus musculus.
Rationale: 14/5/2018 Pim rule: NAS_CPLX_2 rationale: Polyribosomes are present in dendritic spines (PMID:12165474, electron microscopy). The ribosome is the central holoenzyme in the process of "translation (GO:0006412)". RL38 is a generally accepted constituent of the ribosome that together with other ribosomal subunits contributes to the intrinsic activity of the ribosomal complex.. No functions of RL38 are known independent from the ribosomal complex. Inference to term "translation (GO:0006412)" occurs_in "postsynapse (GO:0098794:)" is trivial. C_ref CC: PMID:12165474 (dendritic spine head) P_inf CC: SynGO ID #634 P_inf CC additional: - Biesemann et al.(2014), PMID:24413018, TableS1, prep:synapse - Bayes et al.(2012), PMID:23071613, TableS1, prep:psd - Distler et al.(2014), PMID:25211037, Table S1, prep:synapse Complex membership: RL38 protein is a fixed member of the 60S ribosomal subunit complex. - Shown in crystal structure (PMID:28138070, see Fig.1, name: el38) - GO annotations to "structural constituent of ribosome (GO:0003735)" (ISO and IEA). Experimental description: Briefly adult mouse brains (2-16 months, 20 animals, 10 g wet weight) were homogenized ... p. 915
Gene products: Rpl38

Annotated activities:
1. activity of Rpl38 [PMID 16452087]
   part of: translation at postsynapse [PMID 16452087]